UDP-glucuronosyltransferase 2B7 (gene UGT2B7, UniProt P16662, HMDBP00480, locus 4q13); also called 3,4-catechol estrogen-specific UDPGT, UDP-glucuronosyltransferase 2B9, UDPGT 2B7, UDPGT 2B9, UDPGTh-2

Organism: Homo sapiens
Type: enzyme
EC: 2.4.1.17
Location: Endoplasmic reticulum membrane; Microsome membrane; Single-pass membrane protein (Potential); Single-pass membrane protein (Potential)
General function: Involved in transferase activity, transferring hexosyl groups
Specific function: UDPGT is of major importance in the conjugation and subsequent elimination of potentially toxic xenobiotics and endogenous compounds. Its unique specificity for 3,4-catechol estrogens and estriol suggests it may play an important role in regulating the level and activity of these potent and active estrogen metabolites. Is also active with androsterone, hyodeoxycholic acid and tetrachlorocatechol (in vitro).
Domains: UDPGT (PF00201)

Reactions
Uridine diphosphate glucuronic acid + acceptor = Uridine 5'-diphosphate + acceptor beta-D-glucuronoside (experimental data)
reaction R01383 (experimental data)
reaction R02358 (experimental data)
reaction R02389 (experimental data)
reaction R02478 (experimental data)
reaction R02502 (experimental data)
all-trans-Retinoic acid + Uridine diphosphate glucuronic acid = Retinoyl b-glucuronide + Uridine 5'-diphosphate (experimental data; R02902)
reaction R03091 (experimental data)
Etiocholanolone + Uridine diphosphate glucuronic acid = Etiocholanolone glucuronide + Uridine 5'-diphosphate (experimental data; R04352)
reaction R04353 (experimental data)
2-Methoxyestradiol + Uridine diphosphate glucuronic acid = 2-Methoxy-estradiol-17b 3-glucuronide + Uridine 5'-diphosphate (experimental data; R04354)
reaction R04683 (experimental data)
2,2,2-Trichloroethanol + Uridine diphosphate glucuronic acid = Trichloroethanol glucuronide + Uridine 5'-diphosphate (experimental data; R07106)
reaction R08259 (experimental data)
reaction R08261 (experimental data)
reaction R08262 (experimental data)
reaction R08263 (experimental data)
reaction R08615 (experimental data)
4-(Methylnitrosamino)-1-(3-pyridyl)-1-butanol + Uridine diphosphate glucuronic acid = 4-(Methylnitrosamino)-1-(3-pyridyl)-1-butanol glucuronide + Uridine 5'-diphosphate (experimental data; R09426)
4-(Methylnitrosamino)-1-(3-pyridyl)-1-butanol + Uridine diphosphate glucuronic acid = NNAL-N-glucuronide + Uridine 5'-diphosphate (experimental data; R09427)
Uridine diphosphate glucuronic acid + Acceptor = Uridine 5'-diphosphate + Acceptor beta-D-glucuronoside (experimental data; R09428)

Associated metabolites
Valproic acid glucuronide (PMID 12732356); Nicotine glucuronide (PMID 17576790); Androsterone glucuronide; Retinoyl b-glucuronide (PMID 11943730); Testosterone glucuronide; 2-Methoxyestrone 3-glucuronide; Estrone glucuronide; 5-alpha-Dihydrotestosterone glucuronide; 17-beta-Estradiol-3-glucuronide; 4-Hydroxyandrostenedione glucuronide; 17-beta-Estradiol glucuronide; Pregnanediol 3-O-glucuronide; 3,17-Androstanediol glucuronide; 17-alpha-Estradiol-3-glucuronide; Ethyl glucuronide (PMID 16139098); Dehydroisoandrosterone 3-glucuronide; Ketoprofen glucuronide (PMID 15843492); Estriol-3-glucuronide; 6-Dehydrotestosterone glucuronide; 11-Oxo-androsterone glucuronide; 3-alpha-Androstanediol glucuronide; Retinyl beta-glucuronide (PMID 8600986); Ibuprofen glucuronide (PMID 15843492); Aldosterone 18-glucuronide (PMID 12746330); Dehydroepiandrosterone 3-glucuronide; Estradiol-17alpha 3-D-glucuronoside; 11-beta-Hydroxyandrosterone-3-glucuronide; 15-Hydroxynorandrostene-3,17-dione glucuronide; Estriol 3-sulfate 16-glucuronide; Tetrahydroaldosterone-3-glucuronide (PMID 12746330); 17-Hydroxyandrostane-3-glucuronide; 11-Hydroxyprogesterone 11-glucuronide; 3-alpha-hydroxy-5-alpha-androstane-17-one 3-D-glucuronide; Androsterone (PMID 9443856); Hydroxycotinine (PMID 15470160); 2-Methoxyestrone; Bilirubin; Estrone; Estradiol; Estriol; Testosterone; Uridine 5'-diphosphate; 2-Methoxyestradiol; Etiocholanolone; 3-Methoxy-4-hydroxyphenylglycol glucuronide; Uridine diphosphate glucuronic acid; Cotinine glucuronide; trans-3-Hydroxycotinine glucuronide; all-trans-Retinoic acid; Isovalerylglucuronide; Lithocholate 3-O-glucuronide; Cholic acid glucuronide; Glycochenodeoxycholic acid 3-glucuronide; Deoxycholic acid 3-glucuronide; Testosterone sulfate; Bilirubin diglucuronide; Etiocholanolone glucuronide; Codeine; 2-Methoxy-estradiol-17b 3-glucuronide; Estriol-16-Glucuronide; 1-Salicylate glucuronide; Indoxyl glucuronide; Cortolone-3-glucuronide; Phenethylamine glucuronide; Benzoyl glucuronide (Benzoic acid); Thyroxine glucuronide; Tyramine glucuronide; Dopamine glucuronide; Cholesterol glucuronide; Palmitoyl glucuronide; Bilirubin glucuronide; Estriol-17-glucuronide; Epinephrine glucuronide; Dextrorphan O-glucuronide; 25-Hydroxyvitamin D2-25-glucuronide; Vitamin D2 3-glucuronide; Triiodothyronine glucuronide; Octanoylglucuronide; 2-Phenylethanol glucuronide; 3-alpha,20-alpha-Dihydroxy-5-beta-pregnane 3-glucuronide; Cholestane-3,7,12,25-tetrol-3-glucuronide; 25-Hydroxyvitamin D2 25-(beta-glucuronide); (23S)-23,25-dihdroxy-24-oxovitamine D3 23-(beta-glucuronide); 6-Hydroxy-5-methoxyindole glucuronide; 5-Hydroxy-6-methoxyindole glucuronide; Morphine (PMID 9010622, 15611481, 14746343, 20071451); Epirubicin (PMID 11302935, 16985101); 4'-Hydroxydiclofenac (PMID 19515014); E-3179 (PMID 19515014); Mycophenolate mofetil (PMID 15470161); Flurbiprofen (PMID 19515014); O-Desmethylnaproxen (PMID 19515014); Suprofen (PMID 19515014); Ezetimibe (PMID 14977865, 15871634); Mycophenolic acid (PMID 21123165, 15470161); Mitiglinide (PMID 19515014); Flunitrazepam (PMID 2119476); D-Glucuronic acid; Chondroitin sulfate; Galactaric acid; Chondroitin 4-sulfate; Glucaric acid; Heparan sulfate; Heparin; Hyaluronic acid; (3a,5b)-24-oxo-24-[(2-sulfoethyl)amino]cholan-3-yl-b-D-Glucopyranosiduronic acid; (3a,5b,7a)-23-Carboxy-7-hydroxy-24-norcholan-3-yl-b-D-Glucopyranosiduronic acid; (3a,5b,7a,12a)-24-[(carboxymethyl)amino]-1,12-dihydroxy-24-oxocholan-3-yl-b-D-Glucopyranosiduronic acid; Galacturonic acid; Iduronic acid; Pectic acid; Pectin; D-Glucuronic acid 1-phosphate; Acetaminophen glucuronide; 17-beta-estradiol 3-sulfate-17-(beta-D-glucuronide); 2,8-Dihydroxyquinoline-beta-D-glucuronide; p-Cresol glucuronide; UDP-D-galacturonic acid; UDP-L-iduronate; Losartan N2-glucuronide; Ardeparin; Fondaparinux sodium; Quercetin 3-O-glucuronide; Quercetin-4'-glucuronide; Betavulgaroside I; Amaranthin; Kaempferol 3-glucuronide; 2-O-(4-O-Methyl-a-D-glucopyranuronosyl)-D-xylose; Xanthan; Acaciabiuronic acid; Alginic acid; Camelliasaponin A1; Camelliasaponin A2; Durupcoside B; Durupcoside A; Elatoside I; Achyranthoside D; Achyranthoside C; Betavulgaroside IV; Calenduloside H; Tuberoside B (Ullucus tuberosus); Kudzusaponin SA4; Jaceidin 4'-glucuronide; Sandosaponin B; Sandosaponin A; Lablaboside D; Lablaboside E; Lablaboside F; Melilotussaponin O1; N2-Galacturonyl-L-lysine; N6-Galacturonyl-L-lysine; Silenoside A; Silenoside B; Silenoside C; 2,2,2-Trichloroethanol; Trichloroethanol glucuronide; SN-38; SN38 glucuronide; Codeine-6-glucuronide; Morphine-3-glucuronide; Morphine-6-glucuronide; Water; 4-(Methylnitrosamino)-1-(3-pyridyl)-1-butanol; 4-(Methylnitrosamino)-1-(3-pyridyl)-1-butanol glucuronide; NNAL-N-glucuronide; Bile acid

Pathways
Artemether Metabolism Pathway (SMP00651); Ascorbate and aldarate metabolism (map00053); Chemical carcinogenesis - DNA adducts (map05204); Codeine Action Pathway (SMP00405); Codeine Metabolism Pathway (SMP00621); Drug metabolism - cytochrome P450 (map00982); Drug metabolism - other enzymes (map00983); Ibuprofen Action Pathway (SMP00086); Ibuprofen Metabolism Pathway (SMP00590); Metabolism of xenobiotics by cytochrome P450 (map00980); Morphine Action Pathway (SMP00406); Morphine Metabolism Pathway (SMP00622); Mycophenolic Acid Metabolism Pathway (SMP00652); Pentose and glucuronate interconversions (map00040); Porphyrin and chlorophyll metabolism (map00860); Retinol metabolism (map00830); Starch and sucrose metabolism (map00500); Steroid hormone biosynthesis (map00140); Tramadol Metabolism Pathway (SMP00637)

Gene Ontology
Biological process: cellular glucuronidation; androgen metabolic process
Cellular component: membrane; integral to membrane; endoplasmic reticulum membrane
Function: catalytic activity; transferase activity, transferring hexosyl groups; transferase activity, transferring glycosyl groups; transferase activity
Molecular function: glucuronosyltransferase activity
Process: metabolic process

References
PMID 19159218, PMID 14702039, PMID 15815621, PMID 15489334, PMID 2159463, PMID 11186130